Reaction: CMP (MNXM1103302) + H(+) (MNXM1) + a phosphatidylserine (MNXM732658) = a CDP-diacylglycerol (MNXM732254) + L-serine (MNXM737787)
Mass and charge balanced.
Compounds:
- CMP (MNXM1103302; chebi:60377), C9H12N3O8P, charge -2, SMILES NC1=NC(=O)N([C@@H]2O[C@H](COP(=O)([O-])[O-])[C@@H](O)[C@H]2O)C=C1
- H(+) (MNXM1; mnx:PROTON), H, charge 1, SMILES [H+]
- a phosphatidylserine (MNXM732658; metacycM:L-1-PHOSPHATIDYL-SERINE), C8H11NO10P*2, charge -1, SMILES [*]C(=O)OC[C@H](COP(=O)([O-])OC[C@H]([NH3+])C(=O)[O-])OC([*])=O
- a CDP-diacylglycerol (MNXM732254; metacycM:CDPDIACYLGLYCEROL), C14H17N3O15P2*2, charge -2, SMILES [*]C(=O)OC[C@H](COP(=O)([O-])OP(=O)([O-])OC[C@H]1O[C@@H](N2C=CC(N)=NC2=O)[C@H](O)[C@@H]1O)OC([*])=O
- L-serine (MNXM737787; chebi:33384), C3H7NO3, charge 0, SMILES [NH3+][C@@H](CO)C(=O)[O-]

The same reaction in each source database:
- MetaCyc: a CDP-diacylglycerol + L-serine => CMP + a phosphatidylserine + H+

Names: CDP-diacylglycerol--serine O-phosphatidyltransferase
EC numbers: 2.7.8.8 (CDP-diacylglycerol--serine O-phosphatidyltransferase)
Source identifiers: MetaCyc PHOSPHASERSYN-RXN
MetaNetX MNXR147429
